BirA regulon
Geobacter sulfurreducens PCA, RegPrecise 3

Biological process: Biotin biosynthesis
Effector: Biotin
Regulator family: BirA
Regulator locus tag: GSU1935
Regulog: BirA - Desulfuromonadales
Regulator type: Transcription factor
Regulation mode: repressor
Size: 6 genes in 2 operons
Method: comparative genomics reconstruction; positions are relative to the first gene's start codon

Regulated operons:
Operon bioF-bioH-bioC
  Site: TTGTCAACC-(14)-GGTTGACGA at -87 (score 8.4)
  bioF (GSU2629): 8-amino-7-oxononanoate synthase (EC 2.3.1.47)
  bioH (GSU2628): Biotin synthesis protein bioH
  bioC (GSU2627): Biotin synthesis protein bioC
Operon bioB-bioD-bioA
  Site: TTGTCAACC-(14)-AGTTGACAA at -79 (score 8.6)
  bioB (GSU1584): Biotin synthase (EC 2.8.1.6)
  bioD (GSU1583): Dethiobiotin synthetase (EC 6.3.3.3)
  bioA (GSU1582): Adenosylmethionine-8-amino-7-oxononanoate aminotransferase (EC 2.6.1.62)
